Kinetic measurements of one enzymatic reaction
Agaricus bisporus: monophenol monooxygenase (EC 1.14.18.1).
  - forward direction; rate law Michaelis-Menten; pH 6.8, 25 °C; Km(4-Methyl-o-benzoquinone) 0.00236 ± 0.0004 M, kcat 841.6 ± 84.1 s^-1, kcat/Km(4-Methyl-o-benzoquinone) 3.566e+05 ± 9.6e+04 M^-1 s^-1, Vmax 3.199e-06 ± 3.183e-07 M s^-1, concentration(unknown compound) 3.8e-09 M
Prunus armeniaca: catechol oxidase (EC 1.10.3.1), PPO (O81103). Source: Purification and Characterization of Latent Polyphenol Oxidase from Apricot (Prunus armeniaca L.) (PMID 28812349).
  - forward direction; tissue fruit; 25 °C; Km(4-Methylcatechol) 0.002 ± 0.00026 M, kcat/Km(4-Methylcatechol) 3.4e+05 ± 7e+04 M^-1 s^-1, concentration(unknown compound) 0.0025 mg/ml, concentration(4-Methylcatechol) 0 to 0.16 M, kcat 700 ± 110 s^-1

Reaction: O2 + 2 4-Methylcatechol <-> 2 H2O + 2 4-Methyl-o-benzoquinone (SABIO-RK)
MetaNetX Reaction: MNXR130681